Pathway: protoheme biosynthesis
Organism: Streptomyces coelicolor (strain ATCC BAA-471 / A3(2) / M145)

Class: Porphyrin-containing compound metabolism

Member: Coproheme decarboxylase, gene chdC (SCO6042), UniProt O69830, EC 1.3.98.5
  Fe-coproporphyrin III + 2 H2O2 + 2 H(+) => heme b + 2 CO2 + 4 H2O [RHEA:56516]
  Fe-coproporphyrin III + H2O2 + H(+) => harderoheme III + CO2 + 2 H2O [RHEA:57940]
  harderoheme III + H2O2 + H(+) => heme b + CO2 + 2 H2O [RHEA:57944]
  Cofactors: Fe-coproporphyrin III
  Function: Involved in coproporphyrin-dependent heme b biosynthesis. Catalyzes the decarboxylation of Fe-coproporphyrin III (coproheme) to heme b (protoheme IX), the last step of the pathway. The reaction occurs in a stepwise manner with a three-propionate intermediate.
  Evidence for the pathway: experimental (PMID:20543190)
Member: Coproporphyrin III ferrochelatase, gene cpfC (SCO5859), UniProt O50533, EC 4.99.1.9
  coproporphyrin III + Fe(2+) => Fe-coproporphyrin III + 2 H(+) [RHEA:49572]
  Location: Cytoplasm
  Evidence for the pathway: by sequence model
